Peripheral Cytokine Levels as a Prognostic Indicator in Gastric Cancer: A Review of Existing Literature
Peripheral Cytokine Levels as a Prognostic Indicator in Gastric Cancer: A Review of Existing Literature. Elton Yang, et al. Biomedicines. 2021 Dec;9(12):1916. PMC8698340, F2

Activation of NF-κB by CagA released by H. pylori. Multiple activation pathways are CagA dependent; activation of growth factor receptor-bound protein 2 (GRB2) leads to Ras/Raf activation, which in turn activates NF-κB. This pathway can also occur via P21-activated kinase 1 (PAK1) []. NF-κB activation can also occur through c-met and phosphatidylinositol 3-kinase (PI3K) upstream activation, as well as via tumour necrosis factor receptor-associated factor 6 (TRAF6) and transforming growth factor-β-activated kinase 1 (TAK1). The TRAF6/TAK1 pathway can be activated by H. pylori liposaccharide (LPS) activation of toll-like receptor 4 (TLR4). Figure adapted from “NF-κB Signalling Pathway”, by BioRender.com (2021). Retrieved from https://app.biorender.com/biorender-templates (accessed on 6 November 2021).

Candidate Homo sapiens genes, from OCR of the figure and alias matching: GRB2, PAK1, TLR2, TRAF6, TIRAP, MYD88, TLR4
